Reaction: sucrose (MNXM1104180) + phosphate (MNXM9) = D-fructose (MNXM1363862) + alpha-D-glucose 1-phosphate (MNXM1364214)
Mass and charge balanced.
Compounds:
- sucrose (MNXM1104180; chebi:17992), C12H22O11, charge 0, SMILES OC[C@H]1O[C@@](CO)(O[C@H]2O[C@H](CO)[C@@H](O)[C@H](O)[C@H]2O)[C@@H](O)[C@@H]1O
- phosphate (MNXM9; chebi:43474), HO4P, charge -2, SMILES [H]OP(=O)([O-])[O-]
- D-fructose (MNXM1363862; chebi:37721), C6H12O6, charge 0, SMILES OC[C@H]1OC(O)(CO)[C@@H](O)[C@@H]1O
- alpha-D-glucose 1-phosphate (MNXM1364214; chebi:58601), C6H11O9P, charge -2, SMILES O=P([O-])([O-])O[C@H]1O[C@H](CO)[C@@H](O)[C@H](O)[C@H]1O

The same reaction in each source database:
- KEGG: Sucrose + Orthophosphate <=> D-Fructose + D-Glucose 1-phosphate
- Rhea: sucrose + phosphate = D-fructose + alpha-D-glucose 1-phosphate
- ModelSEED: Phosphate + Sucrose = D-Fructose + Glucose-1-phosphate

Names: sucrose:phosphate alpha-D-glucosyltransferase; R00803; Sucrose:orthophosphate alpha-D-glucosyltransferase; sucrose phosphorylase
EC numbers: 2.4.1.7 (sucrose phosphorylase)
Source identifiers: KEGG R00803, KEGG R06034, Rhea 24048, ModelSEED rxn00577
MetaNetX MNXR147059
